Relations of Homo sapiens PCDHGA7 in Comparative Toxicogenomics Database, through Pathway Commons

PCDHGA7 is affected by N(alpha)-methyl-L-tryptophan [PMID 31054353]; S-(1,2-dichlorovinyl)-L-cysteine [PMID 35811015]; acrylamide [PMID 32763439]; aflatoxin B1 [PMID 27153756]; amosite asbestos [PMID 29626692]; aristolochic acid A [PMID 33212167]; cisplatin [PMID 27392435]; crocidolite asbestos [PMID 29626692]; doxorubicin [PMID 29803840]; lipopolysaccharide [PMID 35811015]; valproic acid [PMID 29154799].